Dact1 (MGI:MGI:1891740)
GO-CAM causal activity model. Organism: Mus musculus.

Annotated activities:
- Dact1 acts causally upstream of or within dendrite morphogenesis (occurs in CNS neuron (sensu Vertebrata)) [mutant phenotype: PMID 20335472]
- Dact1 acts causally upstream of or within positive regulation of fat cell differentiation [mutant phenotype: PMID 19073771]
- Dact1 acts causally upstream of or within negative regulation of canonical Wnt signaling pathway [mutant phenotype: PMID 19073771]
- Dact1 acts causally upstream of or within regulation of Wnt signaling pathway, planar cell polarity pathway [genetic interaction: PMID 19701191]
- Dact1 acts causally upstream of or within synapse organization [mutant phenotype: PMID 20335472]
- Dact1 acts causally upstream of or within embryonic morphogenesis [mutant phenotype: PMID 19701191]
- Dact1 acts causally upstream of or within gastrulation with mouth forming second [mutant phenotype: PMID 19701191]
- Dact1 acts causally upstream of or within negative regulation of Wnt signaling pathway [sequence orthology: GO_REF:0000008]
- Dact1 acts causally upstream of or within positive regulation of protein catabolic process [sequence orthology: GO_REF:0000008]
- Dact1 has protein binding; input Vangl2 [physical interaction: PMID 19701191]
Other statements:
- CNS neuron (sensu Vertebrata)